IMP biosynthesis via de novo pathway in Francisella tularensis subsp. holarctica (strain LVS)

Class: Purine metabolism

Sub-pathway: N(2)-formyl-N(1)-(5-phospho-D-ribosyl)glycinamide from N(1)-(5-phospho-D-ribosyl)glycinamide (formate route)
Step 1 of 1: Formate-dependent phosphoribosylglycinamide formyltransferase, gene purT (FTL_0092), UniProt Q2A5V8, EC 6.3.1.21
  N(1)-(5-phospho-beta-D-ribosyl)glycinamide + formate + ATP => N(2)-formyl-N(1)-(5-phospho-beta-D-ribosyl)glycinamide + ADP + phosphate + H(+) [RHEA:24829]
  Evidence for the pathway: by sequence model
